Organism: Salmonella enteritidis PT4 (strain P125109)

Sub-pathway: D-glycerate from galactarate
Step 2 of 3: 5-keto-4-deoxy-D-glucarate aldolase, gene garL (SEN3089), UniProt B5QZS6, EC 4.1.2.20
  5-dehydro-4-deoxy-D-glucarate = 2-hydroxy-3-oxopropanoate + pyruvate [RHEA:27726]
  2-dehydro-3-deoxy-D-glucarate = 2-hydroxy-3-oxopropanoate + pyruvate [RHEA:10268]
  Cofactors: Mg(2+)
  Evidence for the pathway: by sequence model

Pathway: galactarate degradation (carbohydrate acid metabolism) in Salmonella enteritidis PT4 (strain P125109).
